Text mining of the figure suggests these Homo sapiens genes: TRB, TRA, MTOR, PFKP

Caption: Non-genomic actions of thyroid hormone. THs affect multiple physiological activities within the cell via interactions with integrin αvβ3. (A) αvβ3 that binds both T3 and T4, leading to regulation of MAPK/ERK1/2 via PLC and PKCα, promoting phosphorylation of nucleoproteins TRP1, ERM, STAT1 and p35 and modulation of intracellular protein trafficking of ERα and nuclear uptake of TRβ from the cytoplasm. (B) αvβ3 that specifically recognizes T3 and activates the PI3K/Akt/PKB pathway via stimulation of Src kinase, leading to direct trafficking of TRα1 from the cytoplasm to the nucleus and transcriptional activity of the target gene, HIF-1α. (C) In the cytoplasm, the PI3K pathway is rapidly activated via T3 interactions with TRβ1 and initiates downstream target gene transcription including HIF-1α, GLUT1, PFKP and MCT 4. (D) At the plasma membrane, T3 interacts with p30 TRα1, and binding of PI3K to p85α inactivates transcription of downstream genes. However, the T3-liganded TRα1 complex activates a series of signal transduction proteins (PKGII and ERK) and NOS. (E) T3-liganded TRβ1 stimulates MAPK/ERK 1/2 activity, which activates the sodium proton exchanger (Na+/H+) in the plasma membrane.
Paper: Molecular Functions of Thyroid Hormone Signaling in Regulation of Cancer Progression and Anti-Apoptosis. Yu-Chin Liu, et al. Int J Mol Sci. 2019 Oct;20(20):4986. PMC6834155, Figure 4
Pathway figure: Non-genomic actions of thyroid hormone
